KRT82: innate immunity interactions
Curated in InnateDB. Organism: Homo sapiens.

- KRT82 interacts with TLR9 (physical association). unspecified method, PMID 17353931